Schematic drawing of the flow of phosphoryl groups through the Sln1 pathway of S
Design, characterization and in vivo functioning of a light-dependent histidine protein kinase in the yeast Saccharomyces cerevisiae. Aleksandra Bury, et al. AMB Express. 2018;8:53. PMC5880792, Fig. 1

Schematic drawing of the flow of phosphoryl groups through the Sln1 pathway of S. cerevisiae in the wild-type version and with a LOV-histidine kinase fusion protein replacing the Sln1 kinase. The left-hand panel shows the flow of phosphoryl groups under wall-stress conditions (maximal activity of native Sln1) and in the dark (maximal activity of the C1, fusion protein). The right-hand panel shows the absence of flow of the phosphoryl groups in the presence of osmotic stress (for the native Sln1) and upon illumination (for the C1 fusion protein). The C1 fusion protein is most active in the dark. This leads to phosphorylation of the Ssk1 and Skn7 response regulators via transfer of the phosphoryl group through the Ypd1 phospho-transfer protein. Phosphorylation of Ssk1 renders it inactive in its role in the HOG1 pathway. Phosphorylation of Skn7 leads to activation of Skn7-dependent genes, such as the mannosyl-transferase, OCH1. Osmotic stress and illumination lead to reduction in the kinase activity of Sln1 and the C1 fusion protein, respectively, and therefore accumulation of the kinase domain of Sln1 in the dephosphorylated form. This causes de-phosphorylation of the Ssk1 response regulator, which can interact with and activate Ssk2 and the Ssk22 kinases of the HOG pathway. Phosphorylation of HOG1 leads to its translocation into nucleus and activation of the genes responsible for osmotic-stress regulation (Fassler and West ; Gao and Stock )

Text mining of the figure suggests these Homo sapiens genes: MAPKAP1, TNFSF14, BUB1B, C1QC, C1QA, C1S, C1R, C1QB
